MNXR187133: reaction in the MetaNetX namespace

Reaction: a long-linear alpha-D-glucan + H2O = a linear malto-oligosaccharide
Not balanced or not checked.
Compounds:
- a long-linear alpha-D-glucan (MNXM7496; metacycM:Long-linear-glucans)
- H2O (WATER; mnx:WATER), H2O, charge 0, SMILES [H]O[H]
- a linear malto-oligosaccharide (MNXM8843; metacycM:Linear-Malto-Oligosaccharides), C24H41O21*, charge 0, SMILES [*]O[C@@H]1O[C@H](CO)[C@@H](O[C@@H]2O[C@H](CO)[C@@H](O[C@@H]3O[C@H](CO)[C@@H](O[C@H]4O[C@H](CO)[C@@H](O)[C@H](O)[C@H]4O)[C@H](O)[C@H]3O)[C@H](O)[C@H]2O)[C@H](O)[C@H]1O

The same reaction in each source database:
- ModelSEED rxn46879: H2O + Long-linear-glucans = Linear-Malto-Oligosaccharides
